conserved hypothetical protein (PA2691)

Organism: Pseudomonas aeruginosa PAO1
Location: Cytoplasmic Membrane
General function: oxidation-reduction process
Specific function: oxidoreductase activity, flavin adenine dinucleotide binding